Relations between molecules in a Homo sapiens pathway from HumanCyc.
Pathway Commons derived these pairs by rule from the database's reactions. Any PMIDs belong to those reactions, and may not test the pair.

ACOT1 catalyses a step that precedes the step catalysed by ACSBG1, ACSBG2 [PMID 10954726, 11696000, 12975357, 15638818, 16371355, 16423998 and 10 more]; ACSL1 [PMID 10548543, 11696000, 15638818, 16423998, 16934754, 16940157 and 10 more]; SLC27A2 [PMID 10198260, 10479480, 10749848, 11696000, 11980911, 15638818 and 13 more].
ACOT2 catalyses a step that precedes the step catalysed by ACSBG1, ACSBG2 [PMID 16940157]; ACSL1 [PMID 9153233, 9784915, 10092594, 10479480, 10548543, 10578051 and 11 more]; SLC27A2 [PMID 9784915, 10092594, 10198260, 10479480, 10675551, 10944470 and 6 more].
ACOT4 catalyses a step that precedes the step catalysed by ACSBG1, ACSBG2 [PMID 16940157]; ACSL1 [PMID 9153233, 9784915, 10092594, 10479480, 10548543, 10578051 and 13 more]; SLC27A2 [PMID 9153233, 9784915, 10092594, 10198260, 10479480, 10578051 and 15 more].
ACOT7 catalyses a step that precedes the step catalysed by ACSBG1, ACSBG2 [PMID 10954726, 11696000, 12975357, 15638818, 16371355, 16423998 and 10 more]; ACSL1 [PMID 9153233, 9784915, 10092594, 10479480, 10548543, 10578051 and 23 more]; SLC27A2 [PMID 10198260, 10479480, 10749848, 11696000, 11980911, 15638818 and 13 more].
Each of ACSBG1, ACSBG2 catalyses a step that precedes the step catalysed by ELOVL6 [PMID 11567032]; ELOVL7 [PMID 21959040].
ACSL1 catalyses a step that precedes the step catalysed by ELOVL6 [PMID 10548543, 11567032, 17379924, 17681178, 19505953, 20937905 and 1 more]; ELOVL7 [PMID 10548543, 17379924, 17681178, 19505953, 20937905, 21959040].
ELOVL6 catalyses a step that precedes the step catalysed by ACSBG1, ACSBG2 [PMID 10954726, 11567032, 12975357, 16371355, 19505953, 20937905 and 1 more]; ACSL1 [PMID 10548543, 11567032, 17379924, 17681178, 19505953, 20937905 and 1 more]; HSD17B12 [PMID 8075637, 11567032, 12482854, 19505953, 20937905, 21959040]; SLC27A2 [PMID 10198260, 10479480, 10749848, 11567032, 11980911, 19505953 and 4 more].
ELOVL7 catalyses a step that precedes the step catalysed by ACSBG1, ACSBG2 [PMID 10954726, 12975357, 16371355, 19505953, 19826053, 20937905 and 1 more]; ACSL1 [PMID 10548543, 17379924, 17681178, 19505953, 19826053, 20937905 and 1 more]; HSD17B12 [PMID 8075637, 12482854, 19505953, 20937905, 21959040]; SLC27A2 [PMID 10198260, 10479480, 10749848, 11980911, 19505953, 19826053 and 4 more].
SLC27A2 catalyses a step that precedes the step catalysed by ELOVL6 [PMID 10198260, 11567032]; ELOVL7 [PMID 10198260, 21959040].
coenzyme A(4-) is consumed under control of ACSBG1 [PMID 10954726, 12975357, 16371355]; ACSBG2 [PMID 10954726, 12975357, 16371355, 16868315, 17762044]; ACSL1 [PMID 1531127, 7061494, 9784915, 10479480, 10548543, 10675551 and 8 more]; SLC27A2 [PMID 9784915, 10198260, 10479480, 10675551, 10749848, 11060359 and 10 more].
palmitoyl-CoA(4-) is consumed under control of ELOVL6 [PMID 11567032, 19505953, 20937905, 21959040]; ELOVL7 [PMID 19505953, 20937905, 21959040].
malonyl-CoA(5-) is consumed under control of ELOVL6 [PMID 11567032, 19505953, 20937905, 21959040]; ELOVL7 [PMID 19505953, 19826053, 20937905, 21959040].
stearoyl-CoA(4-) is consumed under control of ACOT1 [PMID 16940157]; ACOT2, ACOT4, ACOT7 [PMID 9153233, 10092594, 10578051, 16103133, 16940157].
3-oxooctadecanoyl-CoA(4-) is consumed under control of HSD17B12 [PMID 8075637, 12482854].
hexadecanoate is consumed under control of ACSBG1, ACSBG2; ACSL1 [PMID 10548543]; SLC27A2 [PMID 10198260].
coenzyme A(4-) is used to produce adenosine 5'-monophosphate(2-) [PMID 3705620, 5862532, 7061490, 7061494, 10198260, 10434065 and 28 more]; palmitoyl-CoA(4-) [PMID 1528846, 1531127, 1679347, 1735445, 1988962, 2355017 and 10 more].
palmitoyl-CoA(4-) is used to produce coenzyme A(4-) [PMID 1634876, 1735445, 1988962, 2355017, 2661017, 2669958 and 69 more]; 3-oxooctadecanoyl-CoA(4-) [PMID 19505953, 20937905, 21959040].
malonyl-CoA(5-) is used to produce coenzyme A(4-) [PMID 1735445, 1834642, 1988962, 2355017, 2669958, 5411545 and 31 more]; 3-oxooctadecanoyl-CoA(4-) [PMID 19505953, 20937905, 21959040].
stearoyl-CoA(4-) is used to produce octadecanoate [PMID 9153233, 10092594, 10578051, 16103133, 16940157]; coenzyme A(4-) [PMID 1988962, 2760547, 7822296, 9153233, 9242919, 10092594 and 7 more].
3-oxooctadecanoyl-CoA(4-) is used to produce (R)-3-hydroxystearoyl-CoA(4-).
trans-2-octadecenoyl-CoA(4-) is used to produce stearoyl-CoA(4-).
(R)-3-hydroxystearoyl-CoA(4-) is used to produce trans-2-octadecenoyl-CoA(4-).
hexadecanoate is used to produce adenosine 5'-monophosphate(2-), palmitoyl-CoA(4-).
ACOT1 controls production of octadecanoate [PMID 16940157]; coenzyme A(4-) [PMID 11696000, 15638818, 16423998, 16934754, 16940157, 19170545 and 7 more].
ACOT2 controls production of octadecanoate [PMID 9153233, 10092594, 10578051, 16103133, 16940157]; coenzyme A(4-) [PMID 9153233, 10092594, 10578051, 10817395, 10944470, 11013297 and 9 more].
ACOT4 controls production of octadecanoate [PMID 9153233, 10092594, 10578051, 16103133, 16940157]; coenzyme A(4-) [PMID 9153233, 10092594, 10578051, 10817395, 10944470, 11013297 and 6 more].
ACOT7 controls production of octadecanoate [PMID 9153233, 10092594, 10578051, 16103133, 16940157]; coenzyme A(4-) [PMID 9153233, 10092594, 10578051, 10817395, 10944470, 11013297 and 16 more].
Each of ACSBG1, ACSBG2 controls production of adenosine 5'-monophosphate(2-) [PMID 10954726, 12975357, 16371355]; palmitoyl-CoA(4-).
ACSL1 controls production of adenosine 5'-monophosphate(2-) [PMID 7061494, 10548543, 17379924, 17681178, 18024425, 20480548]; palmitoyl-CoA(4-) [PMID 1531127, 10548543, 17379924, 17681178].
ELOVL6 controls production of 3-oxooctadecanoyl-CoA(4-), coenzyme A(4-) [PMID 11567032, 19505953, 20937905, 21959040].
ELOVL7 controls production of coenzyme A(4-) [PMID 19505953, 19826053, 20937905, 21959040]; 3-oxooctadecanoyl-CoA(4-) [PMID 19505953, 20937905, 21959040].
HSD17B12 controls production of (R)-3-hydroxystearoyl-CoA(4-) [PMID 12482854].
SLC27A2 controls production of adenosine 5'-monophosphate(2-) [PMID 10198260, 10479480, 10749848, 11980911, 21683154, 27892461]; palmitoyl-CoA(4-) [PMID 10198260].
coenzyme A(4-) reacts with hexadecanoate.
palmitoyl-CoA(4-) reacts with malonyl-CoA(5-) [PMID 2669958, 10479480, 11756679, 15507492, 19505953, 20937905 and 1 more].

Genes (11): ACOT1, ACOT2, ACOT4, ACOT7, ACSBG1, ACSBG2, ACSL1, ELOVL6, ELOVL7, HSD17B12, SLC27A2
Small molecules (10): (R)-3-hydroxystearoyl-CoA(4-); 3-oxooctadecanoyl-CoA(4-); adenosine 5'-monophosphate(2-); coenzyme A(4-); hexadecanoate; malonyl-CoA(5-); octadecanoate; palmitoyl-CoA(4-); stearoyl-CoA(4-); trans-2-octadecenoyl-CoA(4-)

Pathway: stearate biosynthesis